Protoporphyrin-IX biosynthesis in Campylobacter jejuni subsp. jejuni serotype O:6 (strain 81116 / NCTC 11828)

Class: Porphyrin-containing compound metabolism

Sub-pathway: 5-aminolevulinate from L-glutamyl-tRNA(Glu)
Step 1 of 2: Glutamyl-tRNA reductase, gene hemA (C8J_0503), UniProt A8FKW5, EC 1.2.1.70
  (S)-4-amino-5-oxopentanoate + tRNA(Glu) + NADP(+) = L-glutamyl-tRNA(Glu) + NADPH + H(+) [RHEA:12344]
  Evidence for the pathway: by sequence model
Step 2 of 2: Glutamate-1-semialdehyde 2,1-aminomutase, gene hemL (C8J_0800), UniProt A8FLR2, EC 5.4.3.8
  (S)-4-amino-5-oxopentanoate = 5-aminolevulinate [RHEA:14265]
  Cofactors: pyridoxal 5'-phosphate
  Location: Cytoplasm
  Evidence for the pathway: by sequence model

Sub-pathway: coproporphyrinogen-III from 5-aminolevulinate
Step 2 of 4: Porphobilinogen deaminase, gene hemC (C8J_0506), UniProt A8FKW8, EC 2.5.1.61
  4 porphobilinogen + H2O = hydroxymethylbilane + 4 NH4(+) [RHEA:13185]
  Cofactors: dipyrromethane
  Function: Tetrapolymerization of the monopyrrole PBG into the hydroxymethylbilane pre-uroporphyrinogen in several discrete steps.
  Evidence for the pathway: by sequence model
Step 4 of 4: Uroporphyrinogen decarboxylase, gene hemE (C8J_1186), UniProt A8FMU8, EC 4.1.1.37
  uroporphyrinogen III + 4 H(+) = coproporphyrinogen III + 4 CO2 [RHEA:19865]
  Location: Cytoplasm
  Evidence for the pathway: by sequence model
